Complex: IFNAR1-IFNAR2-IFNB1 complex
Species: Homo sapiens
Database: CORUM
Description: Stimulation with interferon-beta (IFNb1) brings together the two type I IFN receptor chains , IFNAR1 and IFNAR2, and a stable trimolecular receptor-ligand complex consisting of IFNb1, IFNAR1 and IFNAR2 is formed. Formation of the receptor complex leads to the activation of the Janus kinases JAK1 and Tyk2 (PMID: 10049744, 8969169). 23962003
Synonyms: IFN alpha receptor-IFN beta1 complex; Type I IFN receptor-IFN beta1 complex; Type I interferon receptor-Interferon beta1 complex; IFNAR1-IFNAR2-IFNB1 complex
Functions: cytokine-mediated signaling pathway; response to interferon-beta; innate immune response; regulation of receptor signaling pathway via JAK-STAT; defense response to virus; type I interferon-mediated signaling pathway
Drugs: The recombinant beta-interferons (IFN-beta), interferon beta-1a and interferon beta-1b, are used to treat patients with relapsing-remitting multiple sclerosis (PMID: 8559358). Interferon beta-1a has the same sequence as the naturally occurring compound, whereas interferon beta-1b is a mutant form of human IFN-1-beta (PMID: 9587963). PEGylated forms of human IFN-beta, beta-1a or beta-1b, have been developed to extend their half-life and enabling less frequent dosing (PMID: 21680782; 23962003).
Cell line: in vitro
Purification: cross-linking study; molecular sieving
Reference: PMID 10493588

Subunits (3):
- IFNB1 (interferon beta 1): Interferon beta
- IFNAR1 (interferon alpha and beta receptor subunit 1): Interferon alpha/beta receptor 1
- IFNAR2 (interferon alpha and beta receptor subunit 2): Interferon alpha/beta receptor 2
